EC 3.5.2.B2: (+)-gamma-lactamase (BRENDA) (part 1 of 2)
Reaction: a (+)-gamma-lactam + H2O = a substituted gamma-amino acid
Class: Hydrolases > Acting on carbon-nitrogen bonds, other than peptide bonds > In cyclic amides
Synonyms: (+) gamma-lactamase, (+)-gamma-lactamase, BJ6T_02120, Daci_0225, Delm, FDB1, FGSG_00079, FPSE_08124, IHL, isochorismatase-like hydrolase, Mh33H4-5540, MhIHL, Mhpg, RutB, Sslact, SSO2810, Sspg, SYJ322B5

Protein:
- Aeropyrum pernix, Bradyrhizobium japonicum, Bradyrhizobium japonicum USDA 6, Burkholderia cepacia, Delftia acidovorans, Delftia sp., Delftia sp. CGMCC 5755, Escherichia coli, Microbacterium hydrocarbonoxydans, Nocardia farcinica, Pseudomonas fluorescens, Pseudomonas fluorescens ENZA 22, Pseudomonas granadensis, Pseudomonas granadensis B6, Ralstonia solanacearum, Ralstonia solanacearum ENZA 20, Rhodococcus erythropolis, Rhodococcus erythropolis PR4, Rhodococcus globerulus, Saccharolobus solfataricus [Ren 2015, Gao 2015, Zhu 2018]
- A0A0K0XHU0; Microbacterium hydrocarbonoxydans [Gao 2018]
- A0A0K0XHU0 (similar in structure with bacterial isochorismatases); Microbacterium hydrocarbonoxydans [Gao 2016]
- A0A0K0XHU0, E3SVR9; Microbacterium hydrocarbonoxydans [Gao 2017]
- A0A5E8GM52; Escherichia coli, Escherichia coli JM109 [Wang 2015]
- ami (Q7DKE4); Rhodococcus erythropolis, Rhodococcus erythropolis R4 [Li 2018]
- Daci_0225 (A9BPK4); Delftia acidovorans, Delftia acidovorans DSM 14801 [Xue 2015]
- FDB1 (K3VFR8); Fusarium pseudograminearum, Fusarium pseudograminearum CS3096 [Kettle 2015]
- FGRAMPH1_01T00241 (I1R9E4); Fusarium graminearum, Fusarium graminearum ATCC MYA-4620 [Kettle 2015]
- Q6HKW3; Bacillus thuringiensis [Su 2018]
- SSO2122 (P95896); Saccharolobus solfataricus, Saccharolobus solfataricus ATCC 35092 [Gao 2019, Wang 2019]

Reaction and mechanism:
- a (+)-gamma-lactam + H2O = a substituted gamma-amino acid (reaction mechanism, overview); Microbacterium hydrocarbonoxydans [Gao 2017]

Natural substrates and products:
- (1S,4R)-2-azabicyclo[2.2.1]hept-5-en-3-one + H2O -> (1R,4S)-4-aminocyclopent-2-ene-1-carbaldehyde; Microbacterium hydrocarbonoxydans [Gao 2017]

Substrates and products:
- the enzyme hydrolyzes both (+)- and (-)-gamma-lactam, but with apparently different specificities. Enantioselectivity of the reaction, overview. Enzyme MhIHL preferentially hydrolyzes (+)-gamma-lactam versus (-)-gamma-lactam. The active site of MhIHL is located at the C-termini of the six-stranded beta-sheet, similar to other known structures with substrates. A clear electron density for one ligand is observed in the active site of each protomer in both (+)- and (-)-gamma-lactam-bound MhIHL structures. (+)-gamma-Lactam and (-)-gamma-lactam bind to nearly the same position in MhIHL; Microbacterium hydrocarbonoxydans [Gao 2017]
- the wild-type enzyme cannot hydrolyze classical esterase p-nitrophenyl substrates such as p-nitrophenylbutyrate. It shows weak hydrolysis activizy of (+)-trans-enantiomer of ethyl chrysanthemate. It shows very low activity with ethyl 2-phenylcyclopropanecarboxylate. The wild-type enzyme can hydrolyze ethyl 3-phenylglycidate with high enantioselectivity (hydrolysis of (2S,3R)-ethyl-3-phenylglycidate, enantiomeric excess: 99.5%) but low activity; Saccharolobus solfataricus, Saccharolobus solfataricus ATCC 35092 [Wang 2019]
- (+)-2-azabicyclo[2.2.1]hept-5-en-3-one + H2O -> + (+)-4-amino-cyclopent-2-enecarboxylic acid; Saccharolobus solfataricus, Saccharolobus solfataricus ATCC 35092 [Gao 2019]
- (1S,4R)-2-azabicyclo[2.2.1]hept-5-en-3-one + H2O -> (1R,4S)-4-aminocyclopent-2-ene-1-carbaldehyde; Delftia acidovorans, Delftia acidovorans DSM 14801 [Xue 2015]
- (1S,4R)-2-azabicyclo[2.2.1]hept-5-en-3-one + H2O -> (1R,4S)-4-aminocyclopent-2-ene-1-carbaldehyde (enantiospecific cleavage of (1S,4R)-isomer; product: 99.8% enantiomeric excess); Bradyrhizobium japonicum, Bradyrhizobium japonicum USDA 6 [Gao 2015]
- (1S,4R)-2-azabicyclo[2.2.1]hept-5-en-3-one + H2O -> (1R,4S)-4-aminocyclopent-2-ene-1-carbaldehyde (product: enzyme specifically hydrolyzes the (+)-lactam, (1S,4R)-2-azabicyclo[2.2.1]hept-5-en-3-one, without any actin against the (-)-isomer. Yield is 48%, 97% enantiomeric excess); Aeropyrum pernix [Ren 2015]
- 1,3-benzoxazol-2(3H)-one + H2O -> 2-aminophenol + CO2 (complete conversion); Fusarium pseudograminearum, Fusarium graminearum, Fusarium pseudograminearum CS3096, Fusarium graminearum ATCC MYA-4620 [Kettle 2015]
- 2-azabicyclo[2.2.1]hept-5-en-3-one + H2O -> (+)-2-azabicyclo[2.2.1]hept-5-en-3-one + (-)-4-amino-cyclopent-2-enecarboxylic acid (low activity with (-)-2-azabicyclo[2.2.1]hept-5-en-3-one, high activity with (+)-2-azabicyclo[2.2.1]hept-5-en-3-one); Microbacterium hydrocarbonoxydans [Gao 2017]
- 2-azabicyclo[2.2.1]hept-5-en-3-one + H2O -> (-)-2-azabicyclo[2.2.1]hept-5-en-3-one + (+)-4-amino-cyclopent-2-enecarboxylic acid; Microbacterium hydrocarbonoxydans, Saccharolobus solfataricus, Saccharolobus solfataricus ATCC 35092 [Gao 2016, Gao 2019]
- 2-azabicyclo[2.2.1]hept-5-en-3-one + H2O -> (-)-2-azabicyclo[2.2.1]hept-5-en-3-one + (+)-4-amino-cyclopent-2-enecarboxylic acid (i.e. Vince lactam. Promiscuous (+)-gamma-lactamase activity of a versatile amidase involved in the nitrile degradation pathway. The kcat for Vince lactam is higher than that of acetamide and acrylamide and lower than that of propionamide and benzamide, indicating that Vince lactam is a moderate preferable substrate); Rhodococcus erythropolis, Rhodococcus erythropolis R4 [Li 2018]
- 2-azabicyclo[2.2.1]hept-5-en-3-one + H2O -> (-)-2-azabicyclo[2.2.1]hept-5-en-3-one + (+)-4-amino-cyclopent-2-enecarboxylic acid (i.e. Vince lactam. Wild-type enzyme shows activity on (+)-Vince lactam and (-)-Vince lactam. The mutant enzymes V54S, V54L, V112A, H51A, F110A/V112G and V54T show no activity with (-)-Vince lactam); Microbacterium hydrocarbonoxydans [Gao 2018]
- 2-azabicyclo[2.2.1]hept-5-en-3-one + H2O -> (-)-2-azabicyclo[2.2.1]hept-5-en-3-one + (+)-4-amino-cyclopent-2-enecarboxylic acid (low activity with (-)-2-azabicyclo[2.2.1]hept-5-en-3-one, high activity with (+)-2-azabicyclo[2.2.1]hept-5-en-3-one); Microbacterium hydrocarbonoxydans [Gao 2017]
- 2-azabicyclo[2.2.1]hept-5-en-3-one + H2O -> (-)-2-azabicyclo[2.2.1]hept-5-en-3-one + (+)-4-amino-cyclopent-2-enecarboxylic acid (the recombinant enzyme can enantioselectively catalyze the bioresolution of racemic gamma-lactam with a high enantiomeric excess (ee) of 99.8% and enantiomeric ratio (E) above 200); Bacillus thuringiensis [Su 2018]
- 2-azabicyclo[2.2.1]hept-5-en-3-one + H2O => (1R,4S)-4-aminocyclopent-2-ene-1-carboxylic acid + (1R,4S)-2-azabicyclo[2.2.1]hept-5-en-3-one (49.8% conversion, 99.7% enantiomeric excess, stereochemical preference to the (1R,4S)-enantiomer); Microbacterium hydrocarbonoxydans [Gao 2016]
- 2-azabicyclo[2.2.1]heptan-3-one + H2O => (1S,3R)-3-aminocyclopentane-1-carboxylic acid + (1S,4R)-2-azabicyclo[2.2.1]heptan-3-one (100% conversion); Microbacterium hydrocarbonoxydans [Gao 2016]
- 2-methyl-2-azabicyclo[2.2.1]hept-5-en-3-one + H2O => (1R,4S)-4-(methylamino)cyclopent-2-ene-1-carboxylic acid + (1R,4S)-2-methyl-2-azabicyclo[2.2.1]hept-5-en-3-one (49.8% conversion, 99.8% enantiomeric excess); Microbacterium hydrocarbonoxydans [Gao 2016]
- 6-methoxy-1,3-benzoxazol-2(3H)-one + H2O -> 2-amino-5-methoxyphenol + CO2 (complete conversion); Fusarium pseudograminearum, Fusarium graminearum, Fusarium pseudograminearum CS3096, Fusarium graminearum ATCC MYA-4620 [Kettle 2015]
- racemic 2-azabicyclo [2.2.1] hept-5-en-3-one + H2O -> (+)-2-azabicyclo[2.2.1]hept-5-en-3-one + (+)-4-amino-cyclopent-2-enecarboxylic acid; Escherichia coli, Escherichia coli JM109 [Wang 2015]

Metals and ions:
- Ca2+ (1 mM, activity increases by 1.48 times); Bacillus thuringiensis [Su 2018]
- Ca2+ (slightly enhances activity of mutant enzyme V203N/I336R); Saccharolobus solfataricus [Gao 2019]
- Co2+ (0.5 M, 5.5fold increase in activity); Microbacterium hydrocarbonoxydans [Gao 2016]
- Fe3+ (1 mM, activity increases by 1.65 times); Bacillus thuringiensis [Su 2018]
- Mn2+ (1 mM, activity increases by 1.52 times); Bacillus thuringiensis [Su 2018]
- Mn2+ (slightly enhances activity of mutant enzyme V203N/I336R); Saccharolobus solfataricus [Gao 2019]
- Ni2+ (0.5 M, 5.5fold increase in activity); Microbacterium hydrocarbonoxydans [Gao 2016]
- Sn2+ (slightly enhances activity of mutant enzyme V203N/I336R); Saccharolobus solfataricus [Gao 2019]

Inhibitors (-):
- the enzyme is not inhibited by 2 mM PMSF. Li+ does not disrupt enzyme activity; Escherichia coli [Wang 2015]
- 2-azabicyclo [2.2.1] hept-5-en-3-one (after immobilization, the minimal substrate inhibition concentration is improved from 0.75 M to 1.5 M); Escherichia coli [Wang 2015]
- Ca2+ (5 mM, 95.7% inhibition); Escherichia coli [Wang 2015]
- Co2+ (5 mM, 80.8% inhibition); Escherichia coli [Wang 2015]
- Co2+ (inhibition on the enzyme activity of both the wild-type and mutant proteins); Saccharolobus solfataricus [Gao 2019]
- Cu2+ (1 mM, 70% loss of activity); Bacillus thuringiensis [Su 2018]
- Cu2+ (5 mM, 72.3% inhibition); Escherichia coli [Wang 2015]
- Cu2+ (inhibition on the enzyme activity of both the wild-type and mutant proteins); Saccharolobus solfataricus [Gao 2019]
- dithiothreitol (5 mM, complete inhibition); Escherichia coli [Wang 2015]
- Fe2+ (5 mM, 78.5% inhibition); Escherichia coli [Wang 2015]
- Sn2+ (1 mM, 70% loss of activity); Bacillus thuringiensis [Su 2018]
- Zn2+ (1 mM, 70% loss of activity); Bacillus thuringiensis [Su 2018]
- Zn2+ (5 mM, 80.3% inhibition); Escherichia coli [Wang 2015]
- Zn2+ (inhibition on the enzyme activity of both the wild-type and mutant proteins); Saccharolobus solfataricus [Gao 2019]

KM:
- 0.19 mM for 1,3-benzoxazol-2(3H)-one (pH 7.0, temperature not specified in the publication); Fusarium pseudograminearum [Kettle 2015]
- 0.378 mM for (1S,4R)-2-azabicyclo[2.2.1]hept-5-en-3-one (pH 9.0, 30°C); Delftia acidovorans [Xue 2015]
- 12 mM for 2-azabicyclo[2.2.1]hept-5-en-3-one (pH 7.5, 30°C, wild-type enzyme); Microbacterium hydrocarbonoxydans [Gao 2018]
- 12.9 mM for (+)-2-azabicyclo[2.2.1]hept-5-en-3-one (pH 7.5, 25°C); Microbacterium hydrocarbonoxydans [Gao 2017]
- 17.5 mM for (+)-2-azabicyclo[2.2.1]hept-5-en-3-one (37°C, pH 7.8, mutant enzyme V203N/Y388H/I336R); Saccharolobus solfataricus [Gao 2019]
- 18 mM for 2-azabicyclo[2.2.1]hept-5-en-3-one (pH 7.5, 30°C, mutant enzyme E95V/V54S); Microbacterium hydrocarbonoxydans [Gao 2018]
- 18 mM for 2-azabicyclo[2.2.1]hept-5-en-3-one (pH 7.5, 30°C, mutant enzyme R162T/V54S); Microbacterium hydrocarbonoxydans [Gao 2018]
- 18 mM for 2-azabicyclo[2.2.1]hept-5-en-3-one (pH 7.5, 30°C, mutant enzyme V54S); Microbacterium hydrocarbonoxydans [Gao 2018]
- 20 mM for 2-azabicyclo[2.2.1]hept-5-en-3-one (pH 7.5, 30°C, mutant enzyme E95K/V54S); Microbacterium hydrocarbonoxydans [Gao 2018]
- 20.2 mM for 2-azabicyclo[2.2.1]hept-5-en-3-one (pH 7.5, 30°C, mutant enzyme E95K/V54L); Microbacterium hydrocarbonoxydans [Gao 2018]
- 20.2 mM for 2-azabicyclo[2.2.1]hept-5-en-3-one (pH 7.5, 30°C, mutant enzyme R162T/V54L); Microbacterium hydrocarbonoxydans [Gao 2018]
- 22 mM for (+)-2-azabicyclo[2.2.1]hept-5-en-3-one (37°C, pH 7.8, mutant enzyme V203N/Y388H); Saccharolobus solfataricus [Gao 2019]
- 24 mM for 2-azabicyclo[2.2.1]hept-5-en-3-one (pH 7.5, 30°C, mutant enzyme E95Q/V54S); Microbacterium hydrocarbonoxydans [Gao 2018]
- 26.3 mM for 2-azabicyclo[2.2.1]hept-5-en-3-one (pH 7.5, 30°C, mutant enzyme E95V/V54L); Microbacterium hydrocarbonoxydans [Gao 2018]
- 26.5 mM for (+)-2-azabicyclo[2.2.1]hept-5-en-3-one (37°C, pH 7.8, mutant enzyme V203N/I336R); Saccharolobus solfataricus [Gao 2019]
- 28.1 mM for 2-azabicyclo[2.2.1]hept-5-en-3-one (pH 7.5, 30°C, mutant enzyme E95Q/V54L); Microbacterium hydrocarbonoxydans [Gao 2018]
- 29 mM for 2-azabicyclo[2.2.1]hept-5-en-3-one (pH 7.5, 30°C, mutant enzyme V54L); Microbacterium hydrocarbonoxydans [Gao 2018]
- 29 mM for 2-azabicyclo[2.2.1]hept-5-en-3-one (pH 7.5, 30°C, mutant enzyme V54T); Microbacterium hydrocarbonoxydans [Gao 2018]
- 34.2 mM for (-)-2-azabicyclo[2.2.1]hept-5-en-3-one (pH 7.5, 25°C); Microbacterium hydrocarbonoxydans [Gao 2017]
- 363 mM for 2-azabicyclo[2.2.1]hept-5-en-3-one (37°C, pH 7.0); Bacillus thuringiensis [Su 2018]
- 38 mM for 2-azabicyclo[2.2.1]hept-5-en-3-one (pH 7.5, 30°C, mutant enzyme V112A); Microbacterium hydrocarbonoxydans [Gao 2018]
- 39 mM for 2-azabicyclo[2.2.1]hept-5-en-3-one (pH 7.5, 30°C, mutant enzyme F110A/V112G); Microbacterium hydrocarbonoxydans [Gao 2018]
- 40 mM for 2-azabicyclo[2.2.1]hept-5-en-3-one (pH 7.5, 30°C, mutant enzyme H51A); Microbacterium hydrocarbonoxydans [Gao 2018]
- 53.9 mM for 2-azabicyclo[2.2.1]hept-5-en-3-one (pH and temperature not specified in the publication); Rhodococcus erythropolis [Li 2018]
- 55.9 mM for (+)-2-azabicyclo[2.2.1]hept-5-en-3-one (37°C, pH 7.8, mutant enzyme I336R); Saccharolobus solfataricus [Gao 2019]
- 60.8 mM for (+)-2-azabicyclo[2.2.1]hept-5-en-3-one (37°C, pH 7.8, mutant enzyme Y388H/I336R); Saccharolobus solfataricus [Gao 2019]
- 61.3 mM for (+)-2-azabicyclo[2.2.1]hept-5-en-3-one (37°C, pH 7.8, wild-type enzyme); Saccharolobus solfataricus [Gao 2019]

kcat:
- 1.41 s-1 for (+)-2-azabicyclo[2.2.1]hept-5-en-3-one (37°C, pH 7.8, wild-type enzyme); Saccharolobus solfataricus [Gao 2019]
- 1.54 s-1 for (+)-2-azabicyclo[2.2.1]hept-5-en-3-one (37°C, pH 7.8, mutant enzyme V203N/Y388H); Saccharolobus solfataricus [Gao 2019]
- 101 s-1 for 2-azabicyclo[2.2.1]hept-5-en-3-one (pH 7.5, 30°C, mutant enzyme E95Q/V54L); Microbacterium hydrocarbonoxydans [Gao 2018]
- 11 s-1 for 2-azabicyclo[2.2.1]hept-5-en-3-one (pH 7.5, 30°C, mutant enzyme V112A); Microbacterium hydrocarbonoxydans [Gao 2018]
- 120 s-1 for 2-azabicyclo[2.2.1]hept-5-en-3-one (pH 7.5, 30°C, mutant enzyme E95V/V54S); Microbacterium hydrocarbonoxydans [Gao 2018]
- 123 s-1 for 2-azabicyclo[2.2.1]hept-5-en-3-one (pH 7.5, 30°C, mutant enzyme E95K/V54L); Microbacterium hydrocarbonoxydans [Gao 2018]
- 130 s-1 for 2-azabicyclo[2.2.1]hept-5-en-3-one (pH 7.5, 30°C, mutant enzyme R162T/V54S); Microbacterium hydrocarbonoxydans [Gao 2018]
- 140 s-1 for 2-azabicyclo[2.2.1]hept-5-en-3-one (pH 7.5, 30°C, mutant enzyme V54S); Microbacterium hydrocarbonoxydans [Gao 2018]
- 143 s-1 for 2-azabicyclo[2.2.1]hept-5-en-3-one (pH 7.5, 30°C, mutant enzyme E95Q/V54S); Microbacterium hydrocarbonoxydans [Gao 2018]
- 159 s-1 for 2-azabicyclo[2.2.1]hept-5-en-3-one (pH 7.5, 30°C, mutant enzyme R162T/V54L); Microbacterium hydrocarbonoxydans [Gao 2018]
- 164 s-1 for 2-azabicyclo[2.2.1]hept-5-en-3-one (pH 7.5, 30°C, mutant enzyme E95K/V54S); Microbacterium hydrocarbonoxydans [Gao 2018]
- 168 s-1 for 2-azabicyclo[2.2.1]hept-5-en-3-one (pH 7.5, 30°C, mutant enzyme E95V/V54L); Microbacterium hydrocarbonoxydans [Gao 2018]
- 19.8 s-1 for (-)-2-azabicyclo[2.2.1]hept-5-en-3-one (pH 7.5, 25°C); Microbacterium hydrocarbonoxydans [Gao 2017]
- 190 s-1 for 2-azabicyclo[2.2.1]hept-5-en-3-one (pH 7.5, 30°C, mutant enzyme V54L); Microbacterium hydrocarbonoxydans [Gao 2018]
- 200 s-1 for 2-azabicyclo[2.2.1]hept-5-en-3-one (pH 7.5, 30°C, wild-type enzyme); Microbacterium hydrocarbonoxydans [Gao 2018]
- 203.4 s-1 for (+)-2-azabicyclo[2.2.1]hept-5-en-3-one (pH 7.5, 25°C); Microbacterium hydrocarbonoxydans [Gao 2017]
- 3145.9 s-1 for 2-azabicyclo[2.2.1]hept-5-en-3-one (37°C, pH 7.0); Bacillus thuringiensis [Su 2018]
- 4.2 s-1 for 1,3-benzoxazol-2(3H)-one (pH 7.0, temperature not specified in the publication); Fusarium pseudograminearum [Kettle 2015]
- 4.76 s-1 for (+)-2-azabicyclo[2.2.1]hept-5-en-3-one (37°C, pH 7.8, mutant enzyme I336R); Saccharolobus solfataricus [Gao 2019]
- 49 s-1 for 2-azabicyclo[2.2.1]hept-5-en-3-one (pH 7.5, 30°C, mutant enzyme V54T); Microbacterium hydrocarbonoxydans [Gao 2018]
- 7.69 s-1 for (+)-2-azabicyclo[2.2.1]hept-5-en-3-one (37°C, pH 7.8, mutant enzyme Y388H/I336R); Saccharolobus solfataricus [Gao 2019]
- 7.8 s-1 for 2-azabicyclo[2.2.1]hept-5-en-3-one (pH 7.5, 30°C, mutant enzyme F110A/V112G); Microbacterium hydrocarbonoxydans [Gao 2018]
- 72 s-1 for 2-azabicyclo[2.2.1]hept-5-en-3-one (pH 7.5, 30°C, mutant enzyme H51A); Microbacterium hydrocarbonoxydans [Gao 2018]
- 78 s-1 for 2-azabicyclo[2.2.1]hept-5-en-3-one (pH and temperature not specified in the publication); Rhodococcus erythropolis [Li 2018]
- 8.06 s-1 for (+)-2-azabicyclo[2.2.1]hept-5-en-3-one (37°C, pH 7.8, mutant enzyme V203N/I336R); Saccharolobus solfataricus [Gao 2019]
- 9.04 s-1 for (+)-2-azabicyclo[2.2.1]hept-5-en-3-one (37°C, pH 7.8, mutant enzyme V203N/Y388H/I336R); Saccharolobus solfataricus [Gao 2019]

kcat/KM:
- 0.023 mM-1 s-1 for (+)-2-azabicyclo[2.2.1]hept-5-en-3-one (37°C, pH 7.8, wild-type enzyme); Saccharolobus solfataricus [Gao 2019]
- 0.07 mM-1 s-1 for (+)-2-azabicyclo[2.2.1]hept-5-en-3-one (37°C, pH 7.8, mutant enzyme V203N/Y388H); Saccharolobus solfataricus [Gao 2019]
- 0.085 mM-1 s-1 for (+)-2-azabicyclo[2.2.1]hept-5-en-3-one (37°C, pH 7.8, mutant enzyme I336R); Saccharolobus solfataricus [Gao 2019]
- 0.126 mM-1 s-1 for (+)-2-azabicyclo[2.2.1]hept-5-en-3-one (37°C, pH 7.8, mutant enzyme Y388H/I336R); Saccharolobus solfataricus [Gao 2019]
- 0.2 mM-1 s-1 for 2-azabicyclo[2.2.1]hept-5-en-3-one (pH 7.5, 30°C, mutant enzyme F110A/V112G); Microbacterium hydrocarbonoxydans [Gao 2018]
- 0.3 mM-1 s-1 for 2-azabicyclo[2.2.1]hept-5-en-3-one (pH 7.5, 30°C, mutant enzyme V112A); Microbacterium hydrocarbonoxydans [Gao 2018]
- 0.304 mM-1 s-1 for (+)-2-azabicyclo[2.2.1]hept-5-en-3-one (37°C, pH 7.8, mutant enzyme V203N/I336R); Saccharolobus solfataricus [Gao 2019]
- 0.517 mM-1 s-1 for (+)-2-azabicyclo[2.2.1]hept-5-en-3-one (37°C, pH 7.8, mutant enzyme V203N/Y388H/I336R); Saccharolobus solfataricus [Gao 2019]
- 0.58 mM-1 s-1 for (-)-2-azabicyclo[2.2.1]hept-5-en-3-one (pH 7.5, 25°C); Microbacterium hydrocarbonoxydans [Gao 2017]
- 1.45 mM-1 s-1 for 2-azabicyclo[2.2.1]hept-5-en-3-one (pH and temperature not specified in the publication); Rhodococcus erythropolis [Li 2018]
- 1.7 mM-1 s-1 for 2-azabicyclo[2.2.1]hept-5-en-3-one (pH 7.5, 30°C, mutant enzyme V54T); Microbacterium hydrocarbonoxydans [Gao 2018]
- 1.8 mM-1 s-1 for 2-azabicyclo[2.2.1]hept-5-en-3-one (pH 7.5, 30°C, mutant enzyme H51A); Microbacterium hydrocarbonoxydans [Gao 2018]
- 15.77 mM-1 s-1 for (+)-2-azabicyclo[2.2.1]hept-5-en-3-one (pH 7.5, 25°C); Microbacterium hydrocarbonoxydans [Gao 2017]
- 15.77 mM-1 s-1 for 2-azabicyclo[2.2.1]hept-5-en-3-one (pH 7.5, 30°C, wild-type enzyme); Microbacterium hydrocarbonoxydans [Gao 2018]
- 22 mM-1 s-1 for 1,3-benzoxazol-2(3H)-one (pH 7.0, temperature not specified in the publication); Fusarium pseudograminearum [Kettle 2015]
- 3.6 mM-1 s-1 for 2-azabicyclo[2.2.1]hept-5-en-3-one (pH 7.5, 30°C, mutant enzyme E95Q/V54L); Microbacterium hydrocarbonoxydans [Gao 2018]
- 5.9 mM-1 s-1 for 2-azabicyclo[2.2.1]hept-5-en-3-one (pH 7.5, 30°C, mutant enzyme E95Q/V54S); Microbacterium hydrocarbonoxydans [Gao 2018]
- 6.1 mM-1 s-1 for 2-azabicyclo[2.2.1]hept-5-en-3-one (pH 7.5, 30°C, mutant enzyme E95K/V54L); Microbacterium hydrocarbonoxydans [Gao 2018]
- 6.4 mM-1 s-1 for 2-azabicyclo[2.2.1]hept-5-en-3-one (pH 7.5, 30°C, mutant enzyme E95V/V54L); Microbacterium hydrocarbonoxydans [Gao 2018]
- 6.5 mM-1 s-1 for 2-azabicyclo[2.2.1]hept-5-en-3-one (pH 7.5, 30°C, mutant enzyme E95V/V54S); Microbacterium hydrocarbonoxydans [Gao 2018]
- 6.7 mM-1 s-1 for 2-azabicyclo[2.2.1]hept-5-en-3-one (pH 7.5, 30°C, mutant enzyme V54L); Microbacterium hydrocarbonoxydans [Gao 2018]
- 7.2 mM-1 s-1 for 2-azabicyclo[2.2.1]hept-5-en-3-one (pH 7.5, 30°C, mutant enzyme R162T/V54S); Microbacterium hydrocarbonoxydans [Gao 2018]
- 7.9 mM-1 s-1 for 2-azabicyclo[2.2.1]hept-5-en-3-one (pH 7.5, 30°C, mutant enzyme R162T/V54L); Microbacterium hydrocarbonoxydans [Gao 2018]
- 8.2 mM-1 s-1 for 2-azabicyclo[2.2.1]hept-5-en-3-one (pH 7.5, 30°C, mutant enzyme E95K/V54S); Microbacterium hydrocarbonoxydans [Gao 2018]
- 8.2 mM-1 s-1 for 2-azabicyclo[2.2.1]hept-5-en-3-one (pH 7.5, 30°C, mutant enzyme V54S); Microbacterium hydrocarbonoxydans [Gao 2018]

Function:
- the enzyme crystal structures show that the binding sites of both (+) and (-)-gamma-lactam resemble those of isochorismatase-like hydrolases, but the cover loop conserved in isochorismatase-like hydrolases is lacking in the enzyme, probably resulting in its incomplete enantioselectivity. Structural, biochemical, and molecular dynamics simulation studies demonstrate that the steric clash caused by the binding-site residues, especially the side-chain of Cys111 reduces the binding affinity of (-)-gamma-lactam and possibly the catalytic efficiency, which might explain the different catalytic specificities of the enantiomers of gamma-lactam; Microbacterium hydrocarbonoxydans [Gao 2017]
- evolution (the isochorismatase-like hydrolase (IHL, Mh33H4-5540, EC 3.3.2.1) with (+)-gamma-lactamase activity constitutes a distinct family of gamma-lactamase); Microbacterium hydrocarbonoxydans [Gao 2017]
- physiological function ((+)-gamma-lactamase catalyzes the specific hydrolysis of (+)-gamma-lactam out of the racemic gamma-lactam (2-azabicyclo[2.2.1]hept-5-en-3-one) to leave optically pure (-)-gamma-lactam, which is the key building block of antiviral drugs such as carbovir and abacavir); Microbacterium hydrocarbonoxydans [Gao 2017]
- physiological function (gene deletion mutant shows hyphal growth on solid media comparable to the wild-type and significantly reduced growth on media supplied with 1,3-benzoxazol-2(3H)-one and 6-methoxy-1,3-benzoxazol-2(3H)-one); Fusarium pseudograminearum, Fusarium graminearum [Kettle 2015]

Expression:
- up-regulated (increased expression upon treatment with benzoxazolin-2-one); Fusarium pseudograminearum, Fusarium graminearum [Kettle 2015]

Variants:
- compared with expression in Escherichia coli, recombinant lactamase shows improved protein solubility and catalytic activity when expressed in Bacillus subtilis 168; Delftia acidovorans [Xue 2015]
- C111A ((+)-gamma-lactamase activities is totally lost); Microbacterium hydrocarbonoxydans [Gao 2016]
- C145A (mutant enzyme retains 51% of activities relative to the wild-type enzyme); Saccharolobus solfataricus [Wang 2019]
- C145A (mutation in catalytic triad, complete loss of activity); Bradyrhizobium japonicum [Gao 2015]
- C167A (complete loss of gamma-lactamase activity); Escherichia coli [Wang 2015]
- D13A (mutant enzyme retains 10% (+)-gamma-lactamase activity); Microbacterium hydrocarbonoxydans [Gao 2016]
- D25A (85% loss of gamma-lactamase activity); Escherichia coli [Wang 2015]
- E95K/V54S (optimal temperature is 10°C higher compared to wild-type enzyme. Mutant enzyme may be suitable for preparation of the optically pure intermediate (-)-Vince lactam.); Microbacterium hydrocarbonoxydans [Gao 2018]
- F110A/V112G (mutant enzyme shows no activity with (-)-Vince lactam); Microbacterium hydrocarbonoxydans [Gao 2018]
- H51A (mutant enzyme shows no activity with (-)-Vince lactam); Microbacterium hydrocarbonoxydans [Gao 2018]
- I336R/Y388H (enhanced enzyme activity); Saccharolobus solfataricus [Gao 2019]
- K134A (complete loss of gamma-lactamase activity); Escherichia coli [Wang 2015]
- K78A ((+)-gamma-lactamase activities is totally lost); Microbacterium hydrocarbonoxydans [Gao 2016]
- K96A (mutant enzyme loses entire hydrolysis activities); Saccharolobus solfataricus [Wang 2019]
- N73A (40% loss of gamma-lactamase activity); Escherichia coli [Wang 2015]
- Q192N (no improvement of activity as compared to wild-type enzyme); Saccharolobus solfataricus [Wang 2019]
- Q192R (no improvement of activity as compared to wild-type enzyme); Saccharolobus solfataricus [Wang 2019]
- Q192S/L223Y (high activity and enantioselectivity to phenylglycidate analogs such as methyl 3-methoxyphenylglycidate and methyl 3-phenylglycidate. It shows moderate enantioselectivity to several other chiral compounds. The mutant shows the highest activity towards methyl 2-methylbutyrate but poor enantioselectivity. Catalytic efficiency for gamma-lactamase activity (kcat/Km) of the mutant enzyme shows a slight decrease (about 15%) when compared to that of the wild-type enzyme. When compared to wild-type enzyme, the stability of the mutant enzyme does not change considerably at 50°C. The study employs a three-step method to successfully convert a (+)-gamma-lactamase into an esterase. This three-step method includes the combination of the sequence alignment to recommend the possible substrate, substrate screening to expand the substrate scope, and substrate-enzyme docking to enhance esterase activity); Saccharolobus solfataricus [Wang 2019]
- Q27A (complete loss of gamma-lactamase activity); Escherichia coli [Wang 2015]
- R162T/V54L (optimal temperature is 15°C higher compared to wild-type enzyme); Microbacterium hydrocarbonoxydans [Gao 2018]
- S171A (mutant enzyme loses entire hydrolysis activities); Saccharolobus solfataricus [Wang 2019]
- S171A (mutation in catalytic triad, complete loss of activity); Bradyrhizobium japonicum [Gao 2015]
- S195A (mutant enzyme loses entire hydrolysis activities); Saccharolobus solfataricus [Wang 2019]
- S195A (mutation in catalytic triad, complete loss of activity); Bradyrhizobium japonicum [Gao 2015]
- V112A (mutant enzyme shows no activity with (-)-Vince lactam); Microbacterium hydrocarbonoxydans [Gao 2018]
- V203N/I336R (enhanced enzyme activity); Saccharolobus solfataricus [Gao 2019]
- V203N/I336R/Y388H (enhanced enzyme activity, 21fold higher enzyme efficiency (kcat/KM) compared to the wildtype enzyme. Biotransformation reaches more than 49% conversion and more than 99% enantiomeric excess at 80 °C after 2 h (with the same condition, the wild-type enzyme reached 12.3% conversion). Optimal temperature is 10°C lower than the optimum of the wild-type enzyme); Saccharolobus solfataricus [Gao 2019]
- V203N/Y388H (enhanced enzyme activity); Saccharolobus solfataricus [Gao 2019]
- V54L (mutant enzyme shows no activity with (-)-Vince lactam); Microbacterium hydrocarbonoxydans [Gao 2018]
- V54S (mutant enzyme shows no activity with (-)-Vince lactam); Microbacterium hydrocarbonoxydans [Gao 2018]
- V54T (mutant enzyme shows no activity with (-)-Vince lactam); Microbacterium hydrocarbonoxydans [Gao 2018]

Subunits:
- x * 47000, SDS-PAGE; Aeropyrum pernix [Ren 2015]
- monomer (1 * 49000, calculated); Bradyrhizobium japonicum [Gao 2015]
- octamer (8 * 26000, SDS-PAGE); Escherichia coli [Wang 2015]

Molecular weight:
- 20000 Da (SDS-PAGE); Microbacterium hydrocarbonoxydans [Gao 2016]
- 20000 Da (calculated from sequence); Bacillus thuringiensis [Su 2018]
- 200000 Da (gel filtration); Escherichia coli [Wang 2015]
- 210000 Da (non-denaturing PAGE); Escherichia coli [Wang 2015]
- 47000 Da (x * 47000, SDS-PAGE); Aeropyrum pernix [Ren 2015]
- 49000 Da (1 * 49000, calculated); Bradyrhizobium japonicum [Gao 2015]
- 50000 Da (PAGE); Bradyrhizobium japonicum [Gao 2015]

pH optimum:
- 7; Bacillus thuringiensis [Su 2018]
- 7 (soluble enzyme); Escherichia coli [Wang 2015]
- 7.5 (assay at); Microbacterium hydrocarbonoxydans [Gao 2018, Gao 2016, Gao 2017]
- 7.8 (assay at); Saccharolobus solfataricus [Gao 2019]
- 8; Bradyrhizobium japonicum, Microbacterium hydrocarbonoxydans [Gao 2015, Gao 2016]
- 8 (wild-type enzyme); Saccharolobus solfataricus [Gao 2019]
- 9; Delftia acidovorans, Aeropyrum pernix, Rhodococcus erythropolis [Xue 2015, Ren 2015, Li 2018]
- 9 (mutant enzyme V203N/I336R/Y388H); Saccharolobus solfataricus [Gao 2019]

pH range:
- 5-11 (pH 5.0: about 30% of maximal activity, pH 11.0: about 70% of maximal activity, soluble enzyme); Escherichia coli [Wang 2015]
- 6-10 (pH 6.0: about 70% of maximal activity, pH 10.0: about 45% of maximal activity, wild-type enzyme); Saccharolobus solfataricus [Gao 2019]
- 6-10 (pH 6.0: about 90% of maximal activity, pH 10.0: about 80% of maximal activity, mutant enzyme V203N/I336R/Y388H); Saccharolobus solfataricus [Gao 2019]
- 6-8 (pH 6.0: about 80% of maximal activity, pH 8.0: about 50% of maximal activity); Bacillus thuringiensis [Su 2018]
- 7-10 (pH 7.0: about 80% of maximal activity, pH 10.0: about 80% of maximal activity, wild-type enzyme); Microbacterium hydrocarbonoxydans [Gao 2016]

References:
[Xue 2015] Xue, T.Y.; Xu, G.C.; Han, R.Z.; Ni, Y. Soluble expression of (+)-gamma-lactamase in Bacillus subtilis for the enantioselective preparation of abacavir precursor (2015), Appl. Biochem. Biotechnol., 176, 1687-1699.
[Ren 2015] Ren, L.; Zhu, S.; Shi, Y.; Gao, S.; Zheng, G. Enantioselective resolution of gamma-lactam by a novel thermostable type II (+)-gamma-lactamase from the hyperthermophilic archaeon Aeropyrum pernix (2015), Appl. Biochem. Biotechnol., 176, 170-184.
[Gao 2015] Gao, S.; Zhu, S.; Huang, R.; Lu, Y.; Zheng, G. Efficient synthesis of the intermediate of abacavir and carbovir using a novel (+)-gamma-lactamase as a catalyst (2015), Bioorg. Med. Chem. Lett., 25, 3878-3881.
[Kettle 2015] Kettle, A.J.; Carere, J.; Batley, J.; Benfield, A.H.; Manners, J.M.; Kazan, K.; Gardiner, D.M. A gamma-lactamase from cereal infecting Fusarium spp. catalyses the first step in the degradation of the benzoxazolinone class of phytoalexins (2015), Fungal Genet. Biol., 83, 1-9.
[Gao 2018] Gao, S.; Zhu, S.; Huang, R.; Li, H.; Wang, H.; Zheng, G. Engineering the enantioselectivity and thermostability of a (+)-?-lactamase from Microbacterium hydrocarbonoxydans for kinetic resolution of Vince lactam (2-azabicyclo[2.2.1]hept-5-en-3-one) (2018), Appl. Environ. Microbiol., 84, e01780-17 .
[Gao 2016] Gao, S.; Huang, R.; Zhu, S.; Li, H.; Zheng, G. Identification and characterization of a novel (+)-gamma-lactamase from Microbacterium hydrocarbonoxydans (2016), Appl. Microbiol. Biotechnol., 100, 9543-9553 .
[Gao 2019] Gao, S.; Lu, Y.; Li, Y.; Huang, R.; Zheng, G. Enhancement in the catalytic activity of Sulfolobus solfataricus P2 (+)-?-lactamase by semi-rational design with the aid of a newly established high-throughput screening method (2019), Appl. Microbiol. Biotechnol., 103, 251-263 .
[Wang 2019] Wang, J.; Zhao, H.; Zhao, G.; Chen, D.; Tao, Y.; Wu, S. Enhancing the atypical esterase promiscuity of the gamma-lactamase Sspg from Sulfolobus solfataricus by substrate screening (2019), Appl. Microbiol. Biotechnol., 103, 4077-4087 .
[Wang 2015] Wang, J.; Zhu, J.; Wu, S. Immobilization on macroporous resin makes E. coli RutB a robust catalyst for production of (-) Vince lactam (2015), Appl. Microbiol. Biotechnol., 99, 4691-4700 .
[Li 2018] Li, H.; Zhu, S.; Zheng, G. Promiscuous (+)-gamma-lactamase activity of an amidase from nitrile hydratase pathway for efficient synthesis of carbocyclic nucleosides intermediate (2018), Bioorg. Med. Chem. Lett., 28, 1071-1076 .
[Zhu 2018] Zhu, S.; Zheng, G. Dynamic kinetic resolution of Vince lactam catalyzed by gamma-lactamases a mini-review (2018), J. Ind. Microbiol. Biotechnol., 45, 1017-1031 .
[Su 2018] Su, Y.; Gao, S.; Li, H.; Zheng, G. Enantioselective resolution of gamma-lactam utilizing a novel (+)-gamma-lactamase from Bacillus thuringiensis (2018), Proc. Biochem., 72, 96-104 .
[Gao 2017] Gao, S.; Zhou, Y.; Zhang, W.; Wang, W.; Yu, Y.; Mu, Y.; Wang, H.; Gong, X.; Zheng, G.; Feng, Y. Structural insights into the ?-lactamase activity and substrate enantioselectivity of an isochorismatase-like hydrolase from Microbacterium hydrocarbonoxydans (2017), Sci. Rep., 7, 44542 .